Organism: Escherichia coli K-12 MG1655
Source: RegulonDB 14.5
Location: 652235-654542, forward strand
Promoter sequences: the transcription start is the capital letter

Genes in order:
1. dpiB (b0619): sensor histidine kinase DpiB
2. dpiA (b0620): DNA-binding transcriptional dual regulator DpiA

Transcription units:
- dpiB, dpiA, from promoter dpiBp1, start -251 from dpiB, sequence tgataaccttttattttcacttgggagaaagggggtgatcgaggtatatctttttctcctTtcgctatacatcctaaggag; activated by DpiA-phosphorylated, ArcA-phosphorylated; repressed by NarL-phosphorylated, CRP-cyclic-AMP, FNR, ChiX. Strong evidence, PMID 15308764, 22101843, 18997424.
- dpiB, dpiA, from promoter dpiBp2, start -63 from dpiB, sequence ttaagtgatttaattgatttaatgaataaaatttgccacgatcataattaatatctatgtAttttgattcaacattttaat; activated by DcuR-P; repressed by NarL-phosphorylated. Strong evidence, PMID 15308764.

Operon: dpiBA
